CD47 (CD47 molecule)
Signalling relations curated in SPIKE. Organism: Homo sapiens.

Upstream: MYC activates (+) CD47 by transcription regulation. MYC putative target genes [Zeller 2006, PMID 17093053]
Upstream: SPI1 regulates (effect not stated) CD47 by transcription regulation [Li 1999, PMID 10542290]
Interacts with: PTK2 (IP) [PMID 16189514]; RHAG (IP) [PMID 16189514]; P2RY2 (IP) [PMID 16189514]; GNAI1 (IP) [PMID 16189514]; SIRPB2 [PMID 15383453]; SIRPA (IP) [PMID 16189514]; BNIP3 (IP) [PMID 16189514]